Automatic matches of the figure's words to Drosophila melanogaster gene names (unchecked): vi, imd, PGRP-LC, pirk, Dredd, PGRP-LE, ca, tor, mTor, ras, Akt

Caption: Pathways in Drosophila involved in aging innate immunity. The Toll pathway is traditionally activated by Gram-positive bacteria and fungi, and it is also implicated in the response to viral infection, heat shock, and cold shock stresses. Toll activation, via its ligand Spätzle (Spz), leads the degradation of the Cactus inhibitor and subsequent nuclear localization of the NF-κB transcription factors Dif and Dorsal. This leads to the transcription of antimicrobial genes such as Drosomycin and Metchnikowin. The Immune deficiency (IMD) pathway is primarily activated by Gram-negative bacteria, and is also implicated in the response to viral infection and desiccation stress. Activation of the IMD pathway leads to the nuclear localization of the NF-κB transcription factor Relish and subsequent transcription of genes, including Diptericin, Drosocin, Cecropin, Attacin, and Pirk. The Janus kinase/signal transducer and activator of transcription (JAK/STAT) pathway is activated via Unpaired (Upd) cytokine detection in response to viral and bacterial infection, aging, and stress. This leads to the nuclear localization of the Drosophila Stat92E factor and subsequent activation of transcription. The Drosophila Insulin/Insulin Growth Factor/Target of Rapamycin (IIS/TOR) signaling network regulates growth and nutrition via binding of insulin-like peptides (dILPs) to the insulin receptor (dInR). There is a singular insulin substrate, Chico, that induces two downstream signaling cascades, one via the Akt1 kinase and the other via the extracellular signal-regulated kinase (ERK). The IIS/TOR network is impacted by viral (dFOXO specifically), Gram-positive, and Gram-negative bacterial infections, as well as starvation stress. Activation of dInR subsequently affects the activity of the Target of Rapamycin (dTOR) factor, as well as the dFOXO transcription factor.
Paper: The Impact of Age on Response to Infection in Drosophila. Noah Sciambra, et al. Microorganisms. 2021 May;9(5):958. PMC8145649, F1
Pathway figure: Impact of Age on Response to Infection in Drosophila
